Model of CENP-A containing chromatin throughout the cell cycle in animals
Centromeric Chromatin and the Pathway that Drives Its Propagation. Samantha J. Falk, et al. Biochim Biophys Acta. ;1819(3-4):313-321. PMC3288954, F1

Model of CENP-A containing chromatin throughout the cell cycle in animals. The levels of CENP-A at centromeres change with the cell cycle. Prior to S phase, CENP-A is fully loaded at the centromere, but upon replication, the number of CENP-A molecules present on each daughter strand are reduced to half per centromere copy as no new CENP-A protein is added. During G2, new CENP-A is synthesized and assembles into a soluble complex with its binding partner H4 and its chaperone HJURPScm3, but is not deposited at centromeres until G1. Cells progress through mitosis with half-loaded centromeres. During late anaphase/telophase, HJURPScm3 begins to deposit CENP-A to duplicate CENP-A protein levels.
